Organism: Arabidopsis thaliana
Assembly: Heterotrimer

Components:
- AMT1-1 (Ammonium transporter 1 member 1, UniProt P54144), 1 copy
- AMT1-3 (Ammonium transporter 1 member 3, UniProt Q9SQH9), 2 copies

Evidence: physical interaction evidence used in manual assertion (ECO:0000353); intact:EBI-16716558
References: PMID 17026539

Complex: AMT1-1 - AMT1-3 heterotrimer, variant 1
Complex Portal accession: CPX-3582
Also called: [AMT1;1][AMT1;3]2

High affinity ammonium transporter complex that enables the transfer of ammonium across the plasma membrane into the cell under nitrogen-deficient growth conditions. Critical for allosteric regulation of transport activity which enables plant roots to repress ammonium uptake at elevated ammonium supplies.

Properties: Interaction between the nonphosphorylated, cytosolic C terminus of one subunit and the pore region of a neighbouring subunit opens the pore. C-terminal phosphorylation of any one subunit leads to trans-inactivation of the whole complex.

Gene Ontology: plasma membrane (GO:0005886); ammonium transmembrane transporter activity (GO:0008519); ammonium transmembrane transport (GO:0072488); ammonium transmembrane transporter complex (GO:0110067)